multiple inositol-polyphosphate phosphatase / 2,3-bisphosphoglycerate 3-phosphatase
KEGG ortholog K03103
Symbol: MINPP1
EC: 3.1.3.62, 3.1.3.80

[Reactions catalysed]
1D-myo-Inositol 1,3,4,5-tetrakisphosphate + H2O <=> D-myo-Inositol 1,4,5-trisphosphate + Orthophosphate (R03434)
2,3-Bisphospho-D-glycerate + H2O <=> 2-Phospho-D-glycerate + Orthophosphate (R09532)
D-myo-Inositol 1,2,4,5,6-pentakisphosphate + H2O <=> 1D-myo-Inositol 1,2,5,6-tetrakisphosphate + Orthophosphate (R13243)
1D-myo-Inositol 1,2,5,6-tetrakisphosphate + H2O <=> 1D-myo-Inositol 1,2,6-trisphosphate + Orthophosphate (R13244)
1D-myo-Inositol 1,2,6-trisphosphate + H2O <=> 1D-myo-Inositol 1,2-bisphosphate + Orthophosphate (R13245)
1D-myo-Inositol 1,2-bisphosphate + H2O <=> 1D-myo-Inositol 2-phosphate + Orthophosphate (R13246)

[Pathways]
Glycolysis / Gluconeogenesis (map00010)
Inositol phosphate metabolism (map00562)
Metabolic pathways (map01100)

[Diseases]
Thyroid cancer (H00032)
Pontocerebellar hypoplasia (H00897)

[Functional classification]
Enzymes > 3. Hydrolases > 3.1  Acting on ester bonds > 3.1.3  Phosphoric-monoester hydrolases > 3.1.3.62  multiple inositol-polyphosphate phosphatase
Enzymes > 3. Hydrolases > 3.1  Acting on ester bonds > 3.1.3  Phosphoric-monoester hydrolases > 3.1.3.80  2,3-bisphosphoglycerate 3-phosphatase

[Genes in model organisms]
Homo sapiens (human): MINPP1
Mus musculus (house mouse): Minpp1
Drosophila melanogaster (fruit fly): Mipp1, Mipp2
Arabidopsis thaliana (thale cress): AT1G09870
Rattus norvegicus (rat): Minpp1, Minpp1-ps1
Danio rerio (zebrafish): minpp1b, minpp1a
Oryza sativa japonica (Japanese rice): 4334577

[Cross-references]
GO: 0004446 0034417

[References]
Cho J et al. Dephosphorylation of 2,3-bisphosphoglycerate by MIPP expands the regulatory capacity of the Rapoport-Luebering glycolytic shunt. Proc Natl Acad Sci U S A 105:5998-6003 (2008) doi:10.1073/pnas.0710980105
